EC 1.8.4.11: peptide-methionine (S)-S-oxide reductase (BRENDA) (part 6 of 12)

Inhibitors (-):
- contrary to the mouse enzmye, human MsrA is not sensitive to hyperoxidation by H2O2; Homo sapiens [Kim 2016]
- effects of high light, ozone, and paraquat on enzyme activity and photosynthetic activity in wild-type and transgenic plants, overview; Arabidopsis thaliana [Romero 2004]
- enzyme expression decreases during dehardening from 4°C to 22°C of cold-acclimated plants, effects of light and temperature on enzyme expression and activity, overview; Secale cereale [In 2005]
- isozyme PMSRA5 expression is slightly suppressed by ozone; Arabidopsis thaliana [Romero 2006]
- 3-carboxy 4-nitrobenzenethiol (binds specifically to the sulfenic acid reaction intermediate); Escherichia coli, Neisseria meningitidis [Boschi-Muller 2005]
- dimedone (binds specifically to the sulfenic acid reaction intermediate); Escherichia coli, Neisseria meningitidis [Boschi-Muller 2005]
- dimethyl sulfoxide (DMSO competitively inhibits the methionine-sulfoxide reduction ability of MsrA (12% residual activity at 0.1% (v/v) DMSO) and inhibits the antioxidant function of MsrA in yeast cells, resulting in higher sensitivity to oxidative stress); Saccharomyces cerevisiae [Kwak 2010]
- DMSO; Haloferax volcanii [Fu 2017]
- H2O2 (1 mM, 85% deactivation. The active site of this enzyme is significantly altered after H2O2-mediated oxidation of L-methionine, L-tryptophan, and L-cysteine residues in its active site); Homo sapiens [Schallreuter 2008]
- H2O2 (in the mouse enzyme, the sulfenic acid formed at the catalytic Cys residue is vulnerable to irreversible oxidation to cysteine sulfinic acid resulting in inactivation. Hyperoxidation is controlled by the presence or absence of residue Met229 in the carboxyl terminal domain. Mouse msrA becomes insensitive to hyperoxidation when the Met229 is mutated. Hyperoxidation occurs so long as the methionine is located within the 14 carboxyl terminal residues. Met229 may form a stable, non-covalent bond with Trp74 at the active site, preventing formation of a protective sulfenylamide with Cys72 sulfenic acid); Mus musculus [Kim 2016]
- H2O2 (the enzyme is only inactivated by high doses of H2O2, when treated with 0.5 mM H2O2 MsrA loses 20% of its activity and this inhibition reaches approximately 40% with 1 mM H2O2, MsrA is not significantly inhibited by lower concentrations of H2O2 (0.050 and 0.1 mM)); Rattus norvegicus [Le 2009]

KM:
- detailed kinetics, wild-type and mutants MsrAs; Neisseria meningitidis [Antoine 2003]
- kinetic mechanism; Bacillus subtilis, Escherichia coli, Xanthomonas campestris [Boschi-Muller 2005]
- kinetics; Neisseria meningitidis [Olry 2002]
- kinetics of disulfide formation in MsrA at Cys52/Cys198 at pH 5.5 and pH 8.0, 25°C, single turnover experiments, steady-state kinetics; Neisseria meningitidis [Antoine 2003]
- steady-state and reductase step kinetic parameters of wild-type and mutated MsrAs; Neisseria meningitidis [Gand 2007]
- 0.0018 mM for thioredoxin (30°C, pH 7.0, cosubstrate: N-acetyl-L-methionine-(S)-S-oxide, wild-type enzyme); Leptospira interrogans [Sasoni 2021]
- 0.002 mM for thioredoxin (30°C, pH 7.0, cosubstrate: L-methionine-(S)-S-oxide, wild-type enzyme); Leptospira interrogans [Sasoni 2021]
- 0.00322 mM for thioredoxin (wild type isoform E4, in 50 mM Tris-HCl (pH 8.0), at 28°C); Solanum lycopersicum [Dai 2012]
- 0.00343 mM for thioredoxin (mutant C180S of isoform E4, in 50 mM Tris-HCl (pH 8.0), at 28°C); Solanum lycopersicum [Dai 2012]
- 0.006 mM for thioredoxin (pH 7.5, 30°C, cosubstrate: L-methionine-(S)-S-oxide); Trypanosoma cruzi [Arias 2020]
- 0.01 mM for thioredoxin (pH 8.0, 25°C, substrate L-methionine (S)-sulfoxide); Escherichia coli [Boschi-Muller 2005]
- 0.013 mM for tryparedoxin I (recombinant enzyme. isoform MSRA, at 30°C and pH 7.5); Trypanosoma cruzi [Arias 2010]
- 0.017 mM for tryparedoxin I (pH 7.5, 30°C, cosubstrate: N-acetyl-L-methionine-(S)-S-oxide); Trypanosoma cruzi [Arias 2020]
- 0.0189 mM for thioredoxin (mutant C188S of isoform E4, in 50 mM Tris-HCl (pH 8.0), at 28°C); Solanum lycopersicum [Dai 2012]
- 0.019 mM for thioredoxin (30°C, pH 7.0, cosubstrate: N-acetyl-L-methionine-(S)-S-oxide, wild-type enzyme); Leptospira interrogans [Sasoni 2021]
- 0.0218 mM for thioredoxin (wild type isoform MSRA2, in 50 mM Tris-HCl (pH 8.0), at 28°C); Solanum lycopersicum [Dai 2012]
- 0.02265 mM for thioredoxin (mutant C180S of isoform MSRA2, in 50 mM Tris-HCl (pH 8.0), at 28°C); Solanum lycopersicum [Dai 2012]
- 0.0233 mM for thioredoxin (mutant C194S of isoform E4, in 50 mM Tris-HCl (pH 8.0), at 28°C); Solanum lycopersicum [Dai 2012]
- 0.0249 mM for N-acetyl-L-methionine-(S)-S-oxide (30°C, pH 7.0, cosubstrate: thioredoxin, wild-type enzyme); Leptospira interrogans [Sasoni 2021]
- 0.0305 mM for thioredoxin (30°C, pH 7.0, cosubstrate: L-methionine-(S)-S-oxide, wild-type enzyme); Leptospira interrogans [Sasoni 2021]
- 0.033 mM for tryparedoxin I (recombinant enzyme. isoform MSR10, at 30°C and pH 7.5); Trypanosoma cruzi [Arias 2010]
- 0.04 mM for dabsyl-L-methionine (S)-sulfoxide (pH 7.5, 37°C, mutant enzyme E339A); Helicobacter pylori [Kim 2021]
- 0.0404 mM for thioredoxin (in 20 mM Tris-HCl, pH 8.0, 30 mM KCl, 10 mM MgCl2, at 37°C); Nicotiana tabacum [Liu 2013]
- 0.044 mM for L-methionine (S)-sulfoxide (recombinant wild-type enzyme, pH 7.5, 37°C); Saccharomyces cerevisiae [Moskovitz 2000]
- 0.069 mM for L-methionine (S)-sulfoxide (recombinant enzyme. isoform MSRA, at 30°C and pH 7.5); Trypanosoma cruzi [Arias 2010]
- 0.075 mM for thioredoxin (MsrA activity of PILB, pH 8.0, 25°C); Neisseria meningitidis [Olry 2002]
- 0.12 mM for dabsyl-L-methionine (S)-sulfoxide (pH 7.5, 37°C, mutant enzyme E193A/D197A); Helicobacter pylori [Kim 2021]
- 0.12 mM for dabsyl-L-methionine (S)-sulfoxide (pH 7.5, 37°C, mutant enzyme Y343F); Helicobacter pylori [Kim 2021]
- 0.12 mM for L-methionine (S)-sulfoxide (recombinant wild-type enzyme, pH 7.5, 37°C); Escherichia coli [Moskovitz 2000]
- 0.135 mM for L-methionine-(S)-S-oxide (30°C, pH 7.0, cosubstrate: thioredoxin, mutant enzyme C25S); Leptospira interrogans [Sasoni 2021]
- 0.14 mM for dabsyl-L-methionine (S)-S-oxide (mutant D164A, pH 7.5, 37°C); Treponema denticola [Han 2016]
- 0.14 mM for dabsyl-L-methionine (S)-sulfoxide (pH 7.5, 37°C, mutant enzyme E193A); Helicobacter pylori [Kim 2021]
- 0.15 mM for dabsyl-L-methionine (S)-S-oxide (mutant E165A, pH 7.5, 37°C); Treponema denticola [Han 2016]
- 0.15 mM for dabsyl-L-methionine (S)-sulfoxide (pH 7.5, 37°C, mutant enzyme D197A); Helicobacter pylori [Kim 2021]
- 0.17 mM for dabsyl-L-methionine (S)-S-oxide (mutant Y163A, pH 7.5, 37°C); Treponema denticola [Han 2016]
- 0.17 mM for dabsyl-L-methionine (S)-sulfoxide (pH 7.5, 37°C, wild-type enzyme); Helicobacter pylori [Kim 2021]
- 0.18 mM for dabsyl-L-methionine (S)-S-oxide (wild-type, pH 7.5, 37°C); Treponema denticola [Han 2016]
- 0.19 mM for thioredoxin (mutant C86S/C206S, pH 8.0, 25°C); Escherichia coli [Kriznik 2014]
- 0.197 mM for Calmodulin (myristoylated enzyme, in 20 mM Tris-HCl, pH 7.5, 1 mM CaCl2, at 37°C); Mus musculus [Lim 2013]
- 0.25 mM for glutaredoxin 2 (wild-type, pH 7.5, 37°C); Alkaliphilus oremlandii [Kim 2015]
- 0.27 mM for glutaredoxin 2 (mutant C15S, pH 7.5, 37°C); Alkaliphilus oremlandii [Kim 2015]
- 0.28 mM for N-acetyl-L-methionine-(S)-S-oxide (30°C, pH 7.0, cosubstrate: thioredoxin, mutant enzyme C25S); Leptospira interrogans [Sasoni 2021]
- 0.3 mM for dabsyl-L-methionine (S)-S-oxide (isolated MrsA domain, pH 7.5, 37°C); Treponema denticola [Han 2016]
- 0.3 mM for dabsyl-L-methionine (S)-S-oxide (mutant C285S, pH 7.5, 37°C); Treponema denticola [Han 2016]
- 0.34 mM for dabsyl-L-methionine-(S)-S-oxide (recombinant wild-type MsrA, with DTT, pH 7.5, 37°C); Mus musculus [Kim 2005]
- 0.39 mM for L-methionine-(S)-S-oxide (30°C, pH 7.0, cosubstrate: thioredoxin, wild-type enzyme); Leptospira interrogans [Sasoni 2021]
- 0.42 mM for L-methionine-(S)-S-oxide (pH 7.5, 30°C, cosubstrate: tryparedoxin I); Trypanosoma cruzi [Arias 2020]
- 0.55 mM for L-methionine-(S)-S-oxide (30°C, pH 7.0, cosubstrate: thioredoxin, wild-type enzyme); Leptospira interrogans [Sasoni 2021]
- 0.723 mM for L-methionine (S)-sulfoxide (recombinant enzyme. isoform MSR10, at 30°C and pH 7.5); Trypanosoma cruzi [Arias 2010]
- 0.84 mM for dithiothreitol (wild-type, pH 7.5, 37°C); Alkaliphilus oremlandii [Kim 2015]
- 0.86 mM for N-acetyl-L-methionine-(S)-S-oxide (pH 7.5, 30°C, cosubstrate: tryparedoxin I); Trypanosoma cruzi [Arias 2020]
- 1.03 mM for dabsyl-L-methionine (S)-S-oxide (mutant Y163A//E165A, pH 7.5, 37°C); Treponema denticola [Han 2016]
- 1.1 mM for 9-fluorenylmethyl chloroformate-labeled L-methionine-(S)-S-oxide (recombinant isozyme PMSRA4, with DTT, pH 8.0, 22°C); Arabidopsis thaliana [Romero 2006]
- 1.18 mM for dabsyl L-methionine-(S)-sulfoxide (pH 7.4, 37°C, recombinant enzyme); Caenorhabditis elegans [Lee 2005]
- 1.4 mM for N-acetyl-L-methionine-(S)-S-oxide (30°C, pH 7.0, cosubstrate: thioredoxin, wild-type enzyme); Leptospira interrogans [Sasoni 2021]
- 1.9 mM for L-methionine (S)-sulfoxide (pH 8.0, 25°C, cofactor thioredoxin); Escherichia coli [Boschi-Muller 2005]
- 10.2 mM for dabsylated L-methionine (S)-sulfoxide (wild type enzyme, using dithiothreitol as cosubstrate, in 50 mM sodium phosphate, pH 7.5, at 37°C); Clostridium sp. [Kim 2009]
- 15 mM for dithiothreitol (MsrA domain of MsrABTk, in the presence of 80 mM L-methionine (S)-sulfoxide); Thermococcus kodakarensis [Fukushima 2007]
- 19 mM for L-methionine (S)-sulfoxide (MsrA domain of MsrABTk, in the presence of 100 mM dithiothreiol); Thermococcus kodakarensis [Fukushima 2007]
- 2.12 mM for 9-fluorenylmethyl chloroformate-labeled L-methionine-(S)-S-oxide (recombinant isozyme PMSRA3, with DTT, pH 7.5, 22°C); Arabidopsis thaliana [Romero 2006]
- 4 mM for dabsylated L-methionine (S)-sulfoxide (purified cysteine mutant form U16C, using dithiothreitol as cosubstrate, in 50 mM sodium phosphate, pH 7.5, at 37°C); Clostridium sp. [Kim 2009]
- 4.3 mM for dabsyl-L-methionine-(S)-S-oxide (recombinant truncated MsrA DELTA(1-46), with DTT, pH 7.5, 37°C); Mus musculus [Kim 2005]
- 9 mM for L-methionine (R,S)-sulfoxide (MsrB activity of PILB, pH 8.0, 25°C); Neisseria meningitidis [Olry 2002]

kcat:
- 0.0054 s-1 for L-methionine-(S)-S-oxide (30°C, pH 7.0, cosubstrate: thioredoxin, mutant enzyme C25S); Leptospira interrogans [Sasoni 2021]
- 0.025 s-1 for thioredoxin (pH 7.5, 30°C, cosubstrate: L-methionine-(S)-S-oxide); Trypanosoma cruzi [Arias 2020]
- 0.026 s-1 for dabsyl-L-methionine (S)-S-oxide (isolated MrsA domain, pH 7.5, 37°C); Treponema denticola [Han 2016]
- 0.045 s-1 for dabsyl-L-methionine (S)-S-oxide (mutant Y163A//E165A, pH 7.5, 37°C); Treponema denticola [Han 2016]
- 0.048 s-1 for thioredoxin (in 20 mM Tris-HCl, pH 8.0, 30 mM KCl, 10 mM MgCl2, at 37°C); Nicotiana tabacum [Liu 2013]
- 0.0548 s-1 for N-acetyl-L-methionine-(S)-S-oxide (30°C, pH 7.0, cosubstrate: thioredoxin, mutant enzyme C25S); Leptospira interrogans [Sasoni 2021]
- 0.058 s-1 for dabsyl-L-methionine (S)-sulfoxide (pH 7.5, 37°C, mutant enzyme E339A); Helicobacter pylori [Kim 2021]
- 0.06 s-1 for dabsyl L-methionine-(S)-sulfoxide (pH 7.4, 37°C, recombinant enzyme); Caenorhabditis elegans [Lee 2005]
- 0.068 s-1 for dabsyl-L-methionine (S)-S-oxide (mutant Y163A, pH 7.5, 37°C); Treponema denticola [Han 2016]
- 0.083 s-1 for thioredoxin (30°C, pH 7.0, cosubstrate: L-methionine-(S)-S-oxide, wild-type enzyme); Leptospira interrogans [Sasoni 2021]
- 0.088 s-1 for thioredoxin (mutant C86S/C206S, pH 8.0, 25°C); Escherichia coli [Kriznik 2014]
- 0.095 s-1 for dabsyl-L-methionine (S)-sulfoxide (pH 7.5, 37°C, mutant enzyme E193A/D197A); Helicobacter pylori [Kim 2021]
- 0.096 s-1 for dabsyl-L-methionine (S)-S-oxide (mutant E165A, pH 7.5, 37°C); Treponema denticola [Han 2016]
- 0.097 s-1 for dabsyl-L-methionine (S)-sulfoxide (pH 7.5, 37°C, mutant enzyme Y343F); Helicobacter pylori [Kim 2021]
- 0.098 s-1 for L-methionine-(S)-S-oxide (30°C, pH 7.0, cosubstrate: thioredoxin, wild-type enzyme); Leptospira interrogans [Sasoni 2021]
- 0.1 s-1 for dabsyl-L-methionine (S)-sulfoxide (pH 7.5, 37°C, mutant enzyme D197A); Helicobacter pylori [Kim 2021]
- 0.1 s-1 for thioredoxin (mutant C180S of isoform MSRA2, in 50 mM Tris-HCl (pH 8.0), at 28°C); Solanum lycopersicum [Dai 2012]
- 0.1 s-1 for thioredoxin (mutant C194S of isoform E4, in 50 mM Tris-HCl (pH 8.0), at 28°C); Solanum lycopersicum [Dai 2012]
- 0.102 s-1 for thioredoxin (30°C, pH 7.0, cosubstrate: N-acetyl-L-methionine-(S)-S-oxide, wild-type enzyme); Leptospira interrogans [Sasoni 2021]
- 0.108 s-1 for dabsyl-L-methionine (S)-S-oxide (mutant C285S, pH 7.5, 37°C); Treponema denticola [Han 2016]
- 0.108 s-1 for dabsyl-L-methionine (S)-sulfoxide (pH 7.5, 37°C, mutant enzyme E193A); Helicobacter pylori [Kim 2021]
- 0.11 s-1 for dabsyl-L-methionine (S)-S-oxide (mutant D164A, pH 7.5, 37°C); Treponema denticola [Han 2016]
- 0.11 s-1 for thioredoxin (wild type isoform MSRA2, in 50 mM Tris-HCl (pH 8.0), at 28°C); Solanum lycopersicum [Dai 2012]
- 0.12 s-1 for dabsyl-L-methionine (S)-S-oxide (wild-type, pH 7.5, 37°C); Treponema denticola [Han 2016]
- 0.13 s-1 for thioredoxin (mutant C188S of isoform E4, in 50 mM Tris-HCl (pH 8.0), at 28°C); Solanum lycopersicum [Dai 2012]
- 0.15 s-1 for thioredoxin (wild type isoform E4, in 50 mM Tris-HCl (pH 8.0), at 28°C); Solanum lycopersicum [Dai 2012]
- 0.17 s-1 for dabsyl-L-methionine (S)-sulfoxide (pH 7.5, 37°C, wild-type enzyme); Helicobacter pylori [Kim 2021]
- 0.17 s-1 for thioredoxin (mutant C180S of isoform E4, in 50 mM Tris-HCl (pH 8.0), at 28°C); Solanum lycopersicum [Dai 2012]
- 0.203 s-1 for N-acetyl-L-methionine-(S)-S-oxide (30°C, pH 7.0, cosubstrate: thioredoxin, wild-type enzyme); Leptospira interrogans [Sasoni 2021]
- 0.22 s-1 for N-acetyl-L-methionine-(S)-S-oxide (pH 7.5, 30°C, cosubstrate: tryparedoxin I); Trypanosoma cruzi [Arias 2020]
- 0.23 s-1 for L-methionine-(S)-S-oxide (pH 7.5, 30°C, cosubstrate: tryparedoxin I); Trypanosoma cruzi [Arias 2020]
- 0.28 s-1 for dabsyl-L-methionine-(S)-S-oxide (recombinant wild-type MsrA, with DTT, pH 7.5, 37°C); Mus musculus [Kim 2005]
- 0.32 s-1 for L-methionine (S)-sulfoxide (recombinant enzyme. isoform MSRA, at 30°C and pH 7.5); Trypanosoma cruzi [Arias 2010]
- 0.32 s-1 for thioredoxin (30°C, pH 7.0, cosubstrate: N-acetyl-L-methionine-(S)-S-oxide, wild-type enzyme); Leptospira interrogans [Sasoni 2021]
- 0.32 s-1 for tryparedoxin I (recombinant enzyme. isoform MSRA, at 30°C and pH 7.5); Trypanosoma cruzi [Arias 2010]
- 0.39 s-1 for L-methionine-(S)-S-oxide (30°C, pH 7.0, cosubstrate: thioredoxin, wild-type enzyme); Leptospira interrogans [Sasoni 2021]
- 0.415 s-1 for N-acetyl-L-methionine-(S)-S-oxide (30°C, pH 7.0, cosubstrate: thioredoxin, wild-type enzyme); Leptospira interrogans [Sasoni 2021]
- 0.467 s-1 for tryparedoxin I (pH 7.5, 30°C, cosubstrate: N-acetyl-L-methionine-(S)-S-oxide); Trypanosoma cruzi [Arias 2020]
- 0.508 s-1 for thioredoxin (30°C, pH 7.0, cosubstrate: L-methionine-(S)-S-oxide, wild-type enzyme); Leptospira interrogans [Sasoni 2021]
- 0.52 s-1 for L-methionine (S)-sulfoxide (recombinant enzyme. isoform MSR10, at 30°C and pH 7.5); Trypanosoma cruzi [Arias 2010]
- 0.52 s-1 for tryparedoxin I (recombinant enzyme. isoform MSR10, at 30°C and pH 7.5); Trypanosoma cruzi [Arias 2010]
- 0.6 s-1 for L-methionine (S)-sulfoxide (pH 5.5, 25°C, MsrA, steady-state conditions); Neisseria meningitidis [Antoine 2003]
- 0.78 s-1 for dabsyl-L-methionine-(S)-S-oxide (recombinant truncated MsrA DELTA(1-46), with DTT, pH 7.5, 37°C); Mus musculus [Kim 2005]
- 0.91 s-1 for 9-fluorenylmethyl chloroformate-labeled L-methionine-(S)-S-oxide (recombinant isozyme PMSRA3, with DTT, pH 7.5, 22°C); Arabidopsis thaliana [Romero 2006]
- 1.59 s-1 for 9-fluorenylmethyl chloroformate-labeled L-methionine-(S)-S-oxide (recombinant isozyme PMSRA4, with DTT, pH 8.0, 22°C); Arabidopsis thaliana [Romero 2006]
- 10 s-1 for dithiothreitol (wild-type, pH 7.5, 37°C); Alkaliphilus oremlandii [Kim 2015]
- 3.7 s-1 for L-methionine (S)-sulfoxide (pH 8.0, 25°C, cofactor thioredoxin); Escherichia coli [Boschi-Muller 2005]
- 3.7 s-1 for L-methionine (S,R)-sulfoxide (MsrB activity of PILB, pH 8.0, 25°C); Neisseria meningitidis [Olry 2002]
- 3.8 s-1 for dabsylated L-methionine (S)-sulfoxide (purified cysteine mutant form U16C, using dithiothreitol as cosubstrate, in 50 mM sodium phosphate, pH 7.5, at 37°C); Clostridium sp. [Kim 2009]
- 4.5 s-1 for glutaredoxin 2 (wild-type, pH 7.5, 37°C); Alkaliphilus oremlandii [Kim 2015]
- 4.6 s-1 for glutaredoxin 2 (mutant C15S, pH 7.5, 37°C); Alkaliphilus oremlandii [Kim 2015]
- 7 s-1 for L-methionine (S)-sulfoxide (pH 8.0, 25°C, MsrA, steady-state conditions); Neisseria meningitidis [Antoine 2003]
- 84 s-1 for dabsylated L-methionine (S)-sulfoxide (wild type enzyme, using dithiothreitol as cosubstrate, in 50 mM sodium phosphate, pH 7.5, at 37°C); Clostridium sp. [Kim 2009]

kcat/KM:
- 0.0086 mM-1 s-1 for L-methionine (S)-sulfoxide (recombinant enzyme. isoform MSR180, at 30°C and pH 7.5); Trypanosoma cruzi [Arias 2010]
- 0.02 mM-1 s-1 for N-acetyl-L-methionine-(S)-S-oxide (30°C, pH 7.0, cosubstrate: thioredoxin, mutant enzyme C25S); Leptospira interrogans [Sasoni 2021]
- 0.04 mM-1 s-1 for L-methionine-(S)-S-oxide (30°C, pH 7.0, cosubstrate: thioredoxin, mutant enzyme C25S); Leptospira interrogans [Sasoni 2021]
- 0.044 mM-1 s-1 for dabsyl-L-methionine (S)-S-oxide (mutant Y163A//E165A, pH 7.5, 37°C); Treponema denticola [Han 2016]
- 0.14 mM-1 s-1 for N-acetyl-L-methionine-(S)-S-oxide (30°C, pH 7.0, cosubstrate: thioredoxin, wild-type enzyme); Leptospira interrogans [Sasoni 2021]
- 0.15 mM-1 s-1 for N-acetyl-L-methionine-(S)-S-oxide (30°C, pH 7.0, cosubstrate: thioredoxin, wild-type enzyme); Leptospira interrogans [Sasoni 2021]
- 0.25 mM-1 s-1 for L-methionine-(S)-S-oxide (30°C, pH 7.0, cosubstrate: thioredoxin, wild-type enzyme); Leptospira interrogans [Sasoni 2021]
- 0.258 mM-1 s-1 for N-acetyl-L-methionine-(S)-S-oxide (pH 7.5, 30°C, cosubstrate: tryparedoxin I); Trypanosoma cruzi [Arias 2020]
- 0.4 mM-1 s-1 for dabsyl-L-methionine (S)-S-oxide (mutant Y163A, pH 7.5, 37°C); Treponema denticola [Han 2016]
- 0.548 mM-1 s-1 for L-methionine-(S)-S-oxide (pH 7.5, 30°C, cosubstrate: tryparedoxin I); Trypanosoma cruzi [Arias 2020]
- 0.64 mM-1 s-1 for dabsyl-L-methionine (S)-S-oxide (mutant E165A, pH 7.5, 37°C); Treponema denticola [Han 2016]
- 0.667 mM-1 s-1 for dabsyl-L-methionine (S)-S-oxide (wild-type, pH 7.5, 37°C); Treponema denticola [Han 2016]
- 0.68 mM-1 s-1 for dabsyl-L-methionine (S)-sulfoxide (pH 7.5, 37°C, mutant enzyme D197A); Helicobacter pylori [Kim 2021]
- 0.71 mM-1 s-1 for L-methionine-(S)-S-oxide (30°C, pH 7.0, cosubstrate: thioredoxin, wild-type enzyme); Leptospira interrogans [Sasoni 2021]
- 0.77 mM-1 s-1 for dabsyl-L-methionine (S)-sulfoxide (pH 7.5, 37°C, mutant enzyme E193A); Helicobacter pylori [Kim 2021]
- 0.78 mM-1 s-1 for dabsyl-L-methionine (S)-sulfoxide (pH 7.5, 37°C, mutant enzyme E193A/D197A); Helicobacter pylori [Kim 2021]
- 0.786 mM-1 s-1 for dabsyl-L-methionine (S)-S-oxide (mutant D164A, pH 7.5, 37°C); Treponema denticola [Han 2016]
- 0.8 mM-1 s-1 for dabsyl-L-methionine (S)-sulfoxide (pH 7.5, 37°C, mutant enzyme Y343F); Helicobacter pylori [Kim 2021]
- 1 mM-1 s-1 for dabsyl-L-methionine (S)-sulfoxide (pH 7.5, 37°C, wild-type enzyme); Helicobacter pylori [Kim 2021]
- 1.197 mM-1 s-1 for thioredoxin (in 20 mM Tris-HCl, pH 8.0, 30 mM KCl, 10 mM MgCl2, at 37°C); Nicotiana tabacum [Liu 2013]
- 1.47 mM-1 s-1 for dabsyl-L-methionine (S)-sulfoxide (pH 7.5, 37°C, mutant enzyme E339A); Helicobacter pylori [Kim 2021]
- 12 mM-1 s-1 for dithiothreitol (wild-type, pH 7.5, 37°C); Alkaliphilus oremlandii [Kim 2015]
- 17 mM-1 s-1 for glutaredoxin 2 (mutant C15S, pH 7.5, 37°C); Alkaliphilus oremlandii [Kim 2015]
- 18 mM-1 s-1 for glutaredoxin 2 (wild-type, pH 7.5, 37°C); Alkaliphilus oremlandii [Kim 2015]
- 180 mM-1 s-1 for tryparedoxin I (recombinant enzyme. isoform MSR10, at 30°C and pH 7.5); Trypanosoma cruzi [Arias 2010]
- 24 mM-1 s-1 for tryparedoxin I (recombinant enzyme. isoform MSRA, at 30°C and pH 7.5); Trypanosoma cruzi [Arias 2010]
- 27.45 mM-1 s-1 for tryparedoxin I (pH 7.5, 30°C, cosubstrate: N-acetyl-L-methionine-(S)-S-oxide); Trypanosoma cruzi [Arias 2020]
- 360 mM-1 s-1 for dabsyl-L-methionine (S)-S-oxide (mutant C285S, pH 7.5, 37°C); Treponema denticola [Han 2016]
- 4.167 mM-1 s-1 for thioredoxin (pH 7.5, 30°C, cosubstrate: L-methionine-(S)-S-oxide); Trypanosoma cruzi [Arias 2020]
- 4.3 mM-1 s-1 for thioredoxin (mutant C194S of isoform E4, in 50 mM Tris-HCl (pH 8.0), at 28°C); Solanum lycopersicum [Dai 2012]
- 4.6 mM-1 s-1 for L-methionine (S)-sulfoxide (recombinant enzyme. isoform MSRA, at 30°C and pH 7.5); Trypanosoma cruzi [Arias 2010]
- 4.9 mM-1 s-1 for thioredoxin (mutant C180S of isoform MSRA2, in 50 mM Tris-HCl (pH 8.0), at 28°C); Solanum lycopersicum [Dai 2012]
- 40 mM-1 s-1 for thioredoxin (30°C, pH 7.0, cosubstrate: N-acetyl-L-methionine-(S)-S-oxide, wild-type enzyme); Leptospira interrogans [Sasoni 2021]
- 42 mM-1 s-1 for thioredoxin (30°C, pH 7.0, cosubstrate: L-methionine-(S)-S-oxide, wild-type enzyme); Leptospira interrogans [Sasoni 2021]
- 46.5 mM-1 s-1 for thioredoxin (wild type isoform E4, in 50 mM Tris-HCl (pH 8.0), at 28°C); Solanum lycopersicum [Dai 2012]
- 49.5 mM-1 s-1 for thioredoxin (mutant C180S of isoform E4, in 50 mM Tris-HCl (pH 8.0), at 28°C); Solanum lycopersicum [Dai 2012]
- 5.1 mM-1 s-1 for thioredoxin (wild type isoform MSRA2, in 50 mM Tris-HCl (pH 8.0), at 28°C); Solanum lycopersicum [Dai 2012]
- 50 mM-1 s-1 for thioredoxin (30°C, pH 7.0, cosubstrate: L-methionine-(S)-S-oxide, wild-type enzyme); Leptospira interrogans [Sasoni 2021]
- 56 mM-1 s-1 for thioredoxin (30°C, pH 7.0, cosubstrate: N-acetyl-L-methionine-(S)-S-oxide, wild-type enzyme); Leptospira interrogans [Sasoni 2021]
- 6.9 mM-1 s-1 for thioredoxin (mutant C188S of isoform E4, in 50 mM Tris-HCl (pH 8.0), at 28°C); Solanum lycopersicum [Dai 2012]
- 7.2 mM-1 s-1 for L-methionine (S)-sulfoxide (recombinant enzyme. isoform MSR10, at 30°C and pH 7.5); Trypanosoma cruzi [Arias 2010]
- 77 mM-1 s-1 for tryparedoxin I (recombinant enzyme. isoform MSR180, at 30°C and pH 7.5); Trypanosoma cruzi [Arias 2010]
- 87 mM-1 s-1 for dabsyl-L-methionine (S)-S-oxide (isolated MrsA domain, pH 0.75, 37°C); Treponema denticola [Han 2016]

Specific activity:
- 69% of wild-type strain RB450 MsrA activity belongs to MsrA1, 8% to MsrA2, and 23% to MsrA3; Staphylococcus aureus [Singh 2003]
- activities in wild-type and mutant mice in different organs during 2 days, overview; Mus musculus [Moskovitz 2001]
- activity in mutant strains; Escherichia coli [Weissbach 2005]
- activity in wild-type and recombinant strain; Escherichia coli [St.John 2001]
- activity in wild-type strain and recombinant Escherichia coli strain; Mycobacterium tuberculosis [St.John 2001]
- cell survival rates after treatement with H2O2, paraquat, or 2,2'-azobis-(2-amidinopropane) dihydrochloride; Saccharomyces cerevisiae [Moskovitz 1998]
- recombinant activity in overexpressing yeast cells; Saccharomyces cerevisiae [Koc 2004]
- relative activity in chloroplasts of wild-type and transgenic plants; Arabidopsis thaliana [Romero 2004]
- subcellular distribution of MsrA activity in eye tissue, overview; Macaca mulatta [Lee 2006]
- subcellular sulindac reducing activity in calf liver; Bos taurus [Weissbach 2005]
- virulence on chicory leaves of wild-type and recombinant strains, overview; Dickeya chrysanthemi [El Hassouni 1999]
- 0.000015 µmol/min/mg (wild-type Saccharomyces cerevisiae strain, substrate L-methionine-(S)-S-oxide); Saccharomyces cerevisiae [Moskovitz 1998]
- 0.00006 µmol/min/mg (msrA1/msrA2 double knockout strain RN450); Staphylococcus aureus [Singh 2003]
- 0.00006 µmol/min/mg (msrA1/msrA2 double knockout strain RN450, substrate L-methionine (S)-sulfoxide); Staphylococcus aureus [Singh 2003]
- 0.000068 µmol/min/mg (wild-type Saccharomyces cerevisiae strain, substrate dabsyl-L-methionine-(S)-S-oxide); Saccharomyces cerevisiae [Moskovitz 1998]
- 0.00008 µmol/min/mg (msrA1 knockout strain RN450); Staphylococcus aureus [Singh 2003]
- 0.00008 µmol/min/mg (msrA1 knockout strain RN450, substrate L-methionine (S)-sulfoxide); Staphylococcus aureus [Singh 2003]
- 0.00009 µmol/min/mg (enzyme form Mem-R,S-Msr, substrate sulindac); Escherichia coli [Weissbach 2005]
- 0.00019 µmol/min/mg (enzyme form MsrA); Escherichia coli [Etienne 2003]
- 0.00019 µmol/min/mg (enzyme form MsrA, substrate sulindac); Escherichia coli [Weissbach 2005]
- 0.0002 µmol/min/mg (cytosol, overall Msr activity, substrate is a mixture of S- and R-form of dabsyl L-methionine sulfoxide); Rattus norvegicus [Vougier 2003]
- 0.00021 µmol/min/mg (mitochondria, overall Msr activity, substrate is a mixture of S- and R-form of dabsyl L-methionine sulfoxide); Rattus norvegicus [Vougier 2003]
- 0.00024 µmol/min/mg (msrA2 knockout strain RN450); Staphylococcus aureus [Singh 2003]
- 0.00024 µmol/min/mg (msrA2 knockout strain RN450, substrate L-methionine (S)-sulfoxide); Staphylococcus aureus [Singh 2003]
- 0.00026 µmol/min/mg (wild-type strain RN450); Staphylococcus aureus [Singh 2003]
- 0.00026 µmol/min/mg (wild-type strain RN450, substrate L-methionine (S)-sulfoxide); Staphylococcus aureus [Singh 2003]
- 0.0003 µmol/min/mg (recombinant Saccharomyces cerevisiae strain overexpressing MsrA, substrate L-methionine-(S)-S-oxide); Saccharomyces cerevisiae [Moskovitz 1998]
- 0.0004 µmol/min/mg (membrane vesicles, substrate N-acetyl-L-methionine-(R)-sulfoxide); Escherichia coli [Spector 2003]
- 0.00044 µmol/min/mg (MsrA, substrate N-acetyl-L-methionine-(S)-sulfoxide); Escherichia coli [Spector 2003]
- 0.00047 µmol/min/mg (membrane vesicles, substrate N-acetyl-L-methionine-(S)-sulfoxide); Escherichia coli [Spector 2003]
- 0.0017 µmol/min/mg (recombinant Saccharomyces cerevisiae strain overexpressing MsrA, substrate dabsyl-L-methionine-(S)-S-oxide); Saccharomyces cerevisiae [Moskovitz 1998]
- 0.0018 µmol/min/mg (wild-type strain, substrate L-methionine (S)-sulfoxide); Escherichia coli [Weissbach 2005]
- 0.014 µmol/min/mg (purified cysteine mutant form U16C, using human thioredoxin as cosubstrate, in 50 mM sodium phosphate, pH 7.5, at 37°C); Clostridium sp. [Kim 2009]
- 0.023 µmol/min/mg (purified cysteine mutant form U16C, using thioredoxin from Escherichia coli as cosubstrate, in 50 mM sodium phosphate, pH 7.5, at 37°C); Clostridium sp. [Kim 2009]
- 0.034 µmol/min/mg (purified wild type enzyme, using human thioredoxin as cosubstrate, in 50 mM sodium phosphate, pH 7.5, at 37°C); Clostridium sp. [Kim 2009]
- 0.063 µmol/min/mg (purified recombinant MsrA1, substrate L-methionine (S)-sulfoxide); Staphylococcus aureus [Moskovitz 2002]
- 0.07 µmol/min/mg (purified wild type enzyme, using Escherichia coli thioredoxin as cosubstrate, in 50 mM sodium phosphate, pH 7.5, at 37°C); Clostridium sp. [Kim 2009]
- 0.083 µmol/min/mg (purified recombinant MsrA/MsrB tandem domain, substrate L-methionine (S)-sulfoxide); Neisseria gonorrhoeae [Lowther 2002]
- 0.099 µmol/min/mg (purified recombinant truncated MsrA DELTA(1-46), substrates DTT and dabsyl-L-methionine-(S)-S-oxide); Mus musculus [Kim 2005]
- 0.15 µmol/min/mg (purified recombinant MsrA domain alone, substrate L-methionine (S)-sulfoxide); Neisseria gonorrhoeae [Lowther 2002]
- 0.238 µmol/min/mg (purified recombinant wild-type MsrA, substrates DTT and dabsyl-L-methionine-(S)-S-oxide); Mus musculus [Kim 2005]
- 0.24 µmol/min/mg (purified recombinant MsrA2, substrate L-methionine (S)-sulfoxide); Staphylococcus aureus [Moskovitz 2002]
- 0.33 µmol/min/mg (in vitro, substrate free L-methionine (R)-sulfoxide); Escherichia coli [Grimaud 2001]
- 0.464 µmol/min/mg (purified cysteine mutant form U16C, using dithiothreitol as cosubstrate, in 50 mM sodium phosphate, pH 7.5, at 37°C); Clostridium sp. [Kim 2009]

References:
[Grimaud 2001] Grimaud, R.; Ezraty, B.; Mitchell, J.K.; Lafitte, D.; Briand, C.; Derrick, P.J.; Barras, F. Repair of oxidized proteins: identification of a new methionine sulfoxide reductase (2001), J. Biol. Chem., 276, 48915-48920.
[Moskovitz 2001] Moskovitz, J.; Bar-Noy, S.; Williams, W.M.; Requena, J.; Berlett, B.S.; Stadtman, E.R. Methionine sulfoxide reductase (MsrA) is a regulator of antioxidant defense and lifespan in mammals (2001), Proc. Natl. Acad. Sci. USA, 98, 12920-12925.
[Moskovitz 2000] Moskovitz, J.; Poston, J.M.; Berlett, B.S.; Nosworthy, N.J.; Szczepanowski, R.; Stadtman, E.R. Identification and characterization of a putative active site for peptide methionine sulfoxide reductase (MsrA) and its substrate stereospecificity (2000), J. Biol. Chem., 275, 14167-14172.
[St.John 2001] St.John, G.; Brot, N.; Ruan, J.; Erdjument-Bromage, H.; Tempst, P.; Weissbach, H.; Nathan, C. Peptide methionine sulfoxide reductase from Escherichia coli and Mycobacterium tuberculosis protects bacteria against oxidative damage from reactive nitrogen intermediates (2001), Proc. Natl. Acad. Sci. USA, 98, 9901-9906.
[Olry 2002] Olry, A.; Boschi-Muller, S.; Marraud, M.; Sanglier-Cianferani, S.; Van Dorsselear, A.; Branlant, G. Characterization of the methionine sulfoxide reductase activities of PILB, a probable virulence factor from Neisseria meningitidis (2002), J. Biol. Chem., 277, 12016-12022.
[Lee 2005] Lee, B.C.; Lee, Y.K.; Lee, H.J.; Stadtman, E.R.; Lee, K.H.; Chung, N. Cloning and characterization of antioxidant enzyme methionine sulfoxide-S-reductase from Caenorhabditis elegans (2005), Arch. Biochem. Biophys., 434, 275-281.
[Moskovitz 2002] Moskovitz, J.; Singh, V.K.; Requena, J.; Wilkinson, B.J.; Jayaswal, R.K.; Stadtman, E.R. Purification and characterization of methionine sulfoxide reductases from mouse and Staphylococcus aureus and their substrate stereospecificity (2002), Biochem. Biophys. Res. Commun., 290, 62-65.
[Spector 2003] Spector, D.; Etienne, F.; Brot, N.; Weissbach, H. New membrane-associated and soluble peptide methionine sulfoxide reductases in Escherichia coli (2003), Biochem. Biophys. Res. Commun., 302, 284-289.
[Etienne 2003] Etienne, F.; Resnick, L.; Sagher, D.; Brot, N.; Weissbach, H. Reduction of Sulindac to its active metabolite, sulindac sulfide: assay and role of the methionine sulfoxide reductase system (2003), Biochem. Biophys. Res. Commun., 312, 1005-1010.
[Vougier 2003] Vougier, S.; Mary, J.; Friguet, B. Subcellular localization of methionine sulphoxide reductase A (MsrA): evidence for mitochondrial and cytosolic isoforms in rat liver cells (2003), Biochem. J., 373, 531-537.
[Weissbach 2005] Weissbach, H.; Resnick, L.; Brot, N. Methionine sulfoxide reductases: history and cellular role in protecting against oxidative damage (2005), Biochim. Biophys. Acta, 1703, 203-212.
[Boschi-Muller 2005] Boschi-Muller, S.; Olry, A.; Antoine, M.; Branlant, G. The enzymology and biochemistry of methionine sulfoxide reductases (2005), Biochim. Biophys. Acta, 1703, 231-238.
[Antoine 2003] Antoine, M.; Boschi-Muller, S.; Branlant, G. Kinetic characterization of the chemical steps involved in the catalytic mechanism of methionine sulfoxide reductase A from Neisseria meningitidis (2003), J. Biol. Chem., 278, 45352-45357.
[Singh 2003] Singh, V.K.; Moskovitz, J. Multiple methionine sulfoxide reductase genes in Staphylococcus aureus: expression of activity and roles in tolerance of oxidative stress (2003), Microbiology, 149, 2739-2747.
[Lowther 2002] Lowther, W.T.; Weissbach, H.; Etienne, F.; Brot, N.; Matthews, B.W. The mirrored methionine sulfoxide reductases of Neisseria gonorrhoeae pilB (2002), Nat. Struct. Biol., 9, 348-352.
[Romero 2004] Romero, H.M.; Berlett, B.S.; Jensen, P.J.; Pell, E.J.; Tien, M. Investigations into the role of the plastidial peptide methionine sulfoxide reductase in response to oxidative stress in Arabidopsis (2004), Plant Physiol., 136, 3784-3794.
[In 2005] In, O.; Berberich, T.; Romdhane, S.; Feierabend, J. Changes in gene expression during dehardening of cold-hardened winter rye (Secale cereale L.) leaves and potential role of a peptide methionine sulfoxide reductase in cold-acclimation (2005), Planta, 220, 941-950.
[Koc 2004] Koc, A.; Gasch, A.P.; Rutherford, J.C.; Kim, H.Y.; Gladyshev, V.N. Methionine sulfoxide reductase regulation of yeast lifespan reveals reactive oxygen species-dependent and -independent components of aging (2004), Proc. Natl. Acad. Sci. USA, 101, 7999-8004.
[Kim 2005] Kim, H.Y.; Gladyshev, V.N. Role of structural and functional elements of mouse methionine-S-sulfoxide reductase in its subcellular distribution (2005), Biochemistry, 44, 8059-8067.
[Lee 2006] Lee, J.W.; Gordiyenko, N.V.; Marchetti, M.; Tserentsoodol, N.; Sagher, D.; Alam, S.; Weissbach, H.; Kantorow, M.; Rodriguez, I.R. Gene structure, localization and role in oxidative stress of methionine sulfoxide reductase A (MSRA) in the monkey retina (2006), Exp. Eye Res., 82, 816-827.
[Romero 2006] Romero, H.M.; Pell, E.J.; Tien, M. Expression profile analysis and biochemical properties of the peptide methionine sulfoxide reductase A (PMSRA) gene family in Arabidopsis (2006), Plant Sci., 170, 705-714.
[Moskovitz 1998] Moskovitz, J.; Flescher, E.; Berlett, B.S.; Azare, J.; Poston, J.M.; Stadtman, E.R. Overexpression of peptide-methionine sulfoxide reductase in Saccharomyces cerevisiae and human T cells provides them with high resistance to oxidative stress (1998), Proc. Natl. Acad. Sci. USA, 95, 14071-14075.
[El Hassouni 1999] El Hassouni, M.; Chambost, J.P.; Expert, D.; Van Gijsegem, F.; Barras, F. The minimal gene set member msrA, encoding peptide methionine sulfoxide reductase, is a virulence determinant of the plant pathogen Erwinia chrysanthemi (1999), Proc. Natl. Acad. Sci. USA, 96, 887-892.
[Fukushima 2007] Fukushima, E.; Shinka, Y.; Fukui, T.; Atomi, H.; Imanaka, T. Methionine sulfoxide reductase from the hyperthermophilic archaeon Thermococcus kodakaraensis, an enzyme designed to function at suboptimal growth temperatures (2007), J. Bacteriol., 189, 7134-7144.
[Gand 2007] Gand, A.; Antoine, M.; Boschi-Muller, S.; Branlant, G. Characterization of the amino acids involved in substrate specificity of methionine sulfoxide reductase A (2007), J. Biol. Chem., 282, 20484-20491.
[Schallreuter 2008] Schallreuter, K.U.; Ruebsam, K.; Gibbons, N.C.; Maitland, D.J.; Chavan, B.; Zothner, C.; Rokos, H.; Wood, J.M. Methionine sulfoxide reductases A and B are deactivated by hydrogen peroxide (H2O2) in the epidermis of patients with vitiligo (2008), J. Invest. Dermatol., 128, 808-815.
[Le 2009] Le, H.T.; Chaffotte, A.F.; Demey-Thomas, E.; Vinh, J.; Friguet, B.; Mary, J. Impact of hydrogen peroxide on the activity, structure, and conformational stability of the oxidized protein repair enzyme methionine sulfoxide reductase A (2009), J. Mol. Biol., 393, 58-66.
[Kim 2009] Kim, H.Y.; Zhang, Y.; Lee, B.C.; Kim, J.R.; Gladyshev, V.N. The selenoproteome of Clostridium sp. OhILAs: characterization of anaerobic bacterial selenoprotein methionine sulfoxide reductase A (2009), Proteins, 74, 1008-1017.
[Kwak 2010] Kwak, G.H.; Choi, S.H.; Kim, H.Y. Dimethyl sulfoxide elevates hydrogen peroxide-mediated cell death in Saccharomyces cerevisiae by inhibiting the antioxidant function of methionine sulfoxide reductase A (2010), BMB Rep., 43, 622-628.
[Arias 2010] Arias, D.G.; Cabeza, M.S.; Erben, E.D.; Carranza, P.G.; Lujan, H.D.; Tellez Inon, M.T.; Iglesias, A.A.; Guerrero, S.A. Functional characterization of methionine sulfoxide reductase A from Trypanosoma spp. (2010), Free Radic. Biol. Med., 50, 37-46.
[Lim 2013] Lim, J.C.; Kim, G.; Levine, R.L. Stereospecific oxidation of calmodulin by methionine sulfoxide reductase A (2013), Free Radic. Biol. Med., 61C, 257-264.
[Dai 2012] Dai, C.; Han, W.; Wang, M.H. Two highly homologous methionine sulfoxide reductase A from tomato (Solanum lycopersicum), exhibit distinct catalytic properties (2012), Protein J., 31, 285-292.
[Liu 2013] Liu, L.; Wang, M.H. Expression and biological properties of a novel methionine sulfoxide reductase A in tobacco (Nicotiana tabacum) (2013), Protein J., 32, 266-274.
[Kriznik 2014] Kriznik, A.; Boschi-Muller, S.; Branlant, G. Kinetic evidence that methionine sulfoxide reductase A can reveal its oxidase activity in the presence of thioredoxin (2014), Arch. Biochem. Biophys., 548, 54-59 .
[Kim 2015] Kim, M.J.; Jeong, J.; Jeong, J.; Hwang, K.Y.; Lee, K.J.; Kim, H.Y. Mechanism of 1-Cys type methionine sulfoxide reductase A regeneration by glutaredoxin (2015), Biochem. Biophys. Res. Commun., 457, 567-571 .
[Kim 2016] Kim, G.; Levine, R.L. A methionine residue promotes hyperoxidation of the catalytic cysteine of mouse methionine sulfoxide reductase A (2016), Biochemistry, 55, 3586-3593 .
[Han 2016] Han, A.R.; Kim, M.J.; Kwak, G.H.; Son, J.; Hwang, K.Y.; Kim, H.Y. Essential role of the linker region in the higher catalytic efficiency of a bifunctional MsrA-MsrB fusion protein (2016), Biochemistry, 55, 5117-5127 .
[Kim 2021] Kim, S.; Lee, K.; Park, S.H.; Kwak, G.H.; Kim, M.S.; Kim, H.Y.; Hwang, K.Y. Structural insights into a bifunctional peptide methionine sulfoxide reductase MsrA/B fusion protein from Helicobacter pylori (2021), Antioxidants (Basel), 10, 389 .
[Sasoni 2021] Sasoni, N.; Hartman, M.; Guerrero, S.; Iglesias, A.; Arias, D. Functional characterization of methionine sulfoxide reductases from Leptospira interrogans (2021), Biochim. Biophys. Acta Proteins Proteom., 1869, 140575 .
[Arias 2020] Arias, D.G.; Cabeza, M.S.; Echarren, M.L.; Faral-Tello, P.; Iglesias, A.A.; Robello, C.; Guerrero, S.A. On the functionality of a methionine sulfoxide reductase B from Trypanosoma cruzi (2020), Free Radic. Biol. Med., 158, 96-114 .
[Fu 2017] Fu, X.; Adams, Z.; Liu, R.; Hepowit, N.L.; Wu, Y.; Bowmann, C.F.; Moskovitz, J.; Maupin-Furlow, J.A. Methionine sulfoxide reductase A (MsrA) and its function in ubiquitin-like protein modification in archaea (2017), mBio, 8, e01169-17 .